cyclic pyranopterin monophosphate synthase
EC 4.6.1.17
Class: Lyases > Phosphorus-oxygen lyases > Phosphorus-oxygen lyases (only sub-subclass identified to date)
Systematic name: (8S)-3',8-cyclo-7,8-dihydroguanosine 5'-triphosphate lyase (cyclic pyranopterin phosphate-forming)
Also called: MOCS1B (gene name); moaC (gene name); cnx3 (gene name)

Reaction
(8S)-3',8-cyclo-7,8-dihydroguanosine 5'-triphosphate = cyclic pyranopterin phosphate + diphosphate

Reactions in KEGG
(8S)-3',8-Cyclo-7,8-dihydroguanosine 5'-triphosphate + H2O <=> Precursor Z + Diphosphate (R11372)

Substrates
(8S)-3',8-cyclo-7,8-dihydroguanosine 5'-triphosphate

Products
cyclic pyranopterin phosphate; diphosphate

Pathways
Folate biosynthesis (map00790)
Metabolic pathways (map01100)

Comment
The enzyme catalyses an early step in the biosynthesis of the molybdenum cofactor (MoCo). In bacteria and plants the reaction is catalysed by MoaC and Cnx3, respectively. In mammals the reaction is catalysed by the MOCS1B domain of the bifuctional MOCS1 protein, which also catalyses EC 4.1.99.22, GTP 3',8-cyclase.

Orthologs
GTP 3',8-cyclase / cyclic pyranopterin monophosphate synthase (MOCS1, K20967): human MOCS1
cyclic pyranopterin monophosphate synthase (moaC, CNX3, K03637): Arabidopsis CNX3; E. coli moaC

History
EC 4.6.1.17 created 2011 as EC 4.1.99.18, part transferred 2016 to EC 4.6.1.17

References
Rieder C et al. Rearrangement reactions in the biosynthesis of molybdopterin--an NMR study with multiply 13C/15N labelled precursors. Eur J Biochem 255:24-36 (1998) PMID:9692897
Wuebbens MM and Rajagopalan KV. Investigation of the early steps of molybdopterin biosynthesis in Escherichia coli through the use of in vivo labeling studies. J Biol Chem 270:1082-7 (1995) PMID:7836363
Hover BM et al. Mechanism of pyranopterin ring formation in molybdenum cofactor biosynthesis. Proc Natl Acad Sci U S A 112:6347-52 (2015) PMID:25941396
